# Hnf4, Hepatocyte nuclear factor 4 (Drosophila melanogaster)

Lipid-related gene in the LIPID MAPS Proteome Database (LMP009184). Gene ID 44544. UniProt P49866, X2J9X1.

Synonyms: CG9310; dHNF-4; dHNF4; Dmel\CG9310; DmHNF4; Hnf-4; HNF-4; HNF-4(D); Hnf-4h; HNF4; HNF4alpha; NR2A4
Map Location: 29E4-29E4
Disruption Phenotype: Under normal culture conditions, the flies progress through development until they die during or shortly after adult eclosion. Under low density culture conditions, many flies survive and develop into morphologically normal adults. The mutant flies are, however, very sensitive to starvation, displaying inability to efficiently mobilize stored lipid in the midgut and fat body, increased levels of long-chain fatty acids and triglycerides, and premature death. {ECO:0000269 PubMed:19254568}.
Function: Transcriptionally controlled transcription factor. Important for the differentiation of various specialized cell types that arise from both endoderm and mesoderm. May have a role in early gut formation. Plays an essential role in lipid catabolism, regulating lipid mobilization and beta-oxidation in response to nutrient deprivation. {ECO:0000269 PubMed:19254568, ECO:0000269 PubMed:8440243}.
Similarity: Belongs to the nuclear hormone receptor family. NR2 subfamily. {ECO:0000305}.
Similarity: Contains 1 nuclear receptor DNA-binding domain. {ECO:0000255 PROSITE-ProRule:PRU00407}.
Subcellular Location: Nucleus {ECO:0000255 PROSITE- ProRule:PRU00407, ECO:0000269 PubMed:19254568}.
Subunit: Homodimer. {ECO:0000269 PubMed:8440243}.
Tissue Specificity: In third instar larvae, expressed at high levels in midgut and attached gastic caeca, fat body, Malpighian tubules and oenocytes, and at lower levels in proventriculus, salivary glands, epidermis, brain and ring gland. Not detected in imaginal disks and the median neurosecretory cells that produce insulin-like peptides (at protein level). In developing embryos, expressed in mid-gut, fat bodies and the distal region of Malpighian tubules. {ECO:0000269 PubMed:19254568, ECO:0000269 PubMed:8440243}.
Reactome pathways: Developmental Biology; Gene Expression; Generic Transcription Pathway; Nuclear Receptor transcription pathway; Regulation of beta-cell development; Regulation of gene expression in beta cells
GO function: ligand-activated sequence-specific DNA binding RNA polymerase II transcription factor activity (NAS); sequence-specific DNA binding (IEA); steroid hormone receptor activity (IEA); zinc ion binding (IEA)
GO process: intracellular receptor signaling pathway (NAS); lipid catabolic process (IDA); lipid oxidation (IDA)
GO component: nucleus (IEA)
Domains: Nuclear hormone receptor, ligand-binding; Nuclear hormone receptor, ligand-binding, core; Retinoid X receptor/HNF4; Steroid hormone receptor; Zinc finger, NHR/GATA-type; Zinc finger, nuclear hormone receptor-type